flavipucine biosynthetic gene cluster (FunBGCs FBGC00289)

Organism: Aspergillus terreus NIH2624
Core enzymes: PKS-NRPS

Genes, in cluster order
- flvA (ATEG_00325; EAU38971.1): polyketide synthase-nonribosomal peptide synthetase FlvA
- flvB: hypothetical protein FlvB
- flvC (ATEG_00326; EAU38972.1): transcription factor FlvC
- flvD (ATEG_00327; EAU38973.1): alpha/beta hydrolase FlvD
- flvE (ATEG_00328; EAU38974.1): transcription factor FlvE
- flvF (ATEG_00329; EAU38975.1): EthD domain-containing protein FlvF
- flvG (ATEG_00330; EAU38976.1): EthD domain-containing protein FlvG
- flvH (ATEG_00331; EAU38977.1): major facilitator superfamily transporter FlvH

References: PMID 21236704, PMID 34554766, doi:10.1021/acs.orglett.1c02566